3-(difluoromethyl)-1-(4-methoxyphenyl)-5-(4-(methylsulfinyl)phenyl)pyrazole
Rattus norvegicus, Comparative Toxicogenomics Database, MeSH C108904

Interactions in context:
- [naltrindole binds to and results in decreased activity of OPRD1 protein] which results in decreased susceptibility to 3-(difluoromethyl)-1-(4-methoxyphenyl)-5-(4-(methylsulfinyl)phenyl)pyrazole (PMID 12962910)
